Pathway: L-histidine biosynthesis
Organism: Acidiphilium cryptum (strain JF-5)

Class: Amino-acid biosynthesis

Sub-pathway: L-histidine from 5-phospho-alpha-D-ribose 1-diphosphate
Step 2 of 9: Phosphoribosyl-ATP pyrophosphatase, gene hisE (Acry_1418), UniProt A5FYE6, EC 3.6.1.31
  1-(5-phospho-beta-D-ribosyl)-ATP + H2O = 1-(5-phospho-beta-D-ribosyl)-5'-AMP + diphosphate + H(+) [RHEA:22828]
  Location: Cytoplasm
  Evidence for the pathway: by sequence model
Step 3 of 9: Phosphoribosyl-AMP cyclohydrolase, gene hisI (Acry_2265), UniProt A5G0S8, EC 3.5.4.19
  1-(5-phospho-beta-D-ribosyl)-5'-AMP + H2O = 1-(5-phospho-beta-D-ribosyl)-5-[(5-phospho-beta-D-ribosylamino)methylideneamino]imidazole-4-carboxamide [RHEA:20049]
  Cofactors: Mg(2+), Zn(2+)
  Location: Cytoplasm
  Evidence for the pathway: by sequence model
Step 4 of 9: 1-(5-phosphoribosyl)-5-[(5-phosphoribosylamino)methylideneamino] imidazole-4-carboxamide isomerase, gene hisA (Acry_1416), UniProt A5FYE4, EC 5.3.1.16
  1-(5-phospho-beta-D-ribosyl)-5-[(5-phospho-beta-D-ribosylamino)methylideneamino]imidazole-4-carboxamide = 5-[(5-phospho-1-deoxy-D-ribulos-1-ylimino)methylamino]-1-(5-phospho-beta-D-ribosyl)imidazole-4-carboxamide [RHEA:15469]
  Location: Cytoplasm
  Evidence for the pathway: by sequence model
Step 5 of 9: Imidazole glycerol phosphate synthase subunit HisF, gene hisF (Acry_1417), UniProt A5FYE5, EC 4.3.2.10
  5-[(5-phospho-1-deoxy-D-ribulos-1-ylimino)methylamino]-1-(5-phospho-beta-D-ribosyl)imidazole-4-carboxamide + L-glutamine = D-erythro-1-(imidazol-4-yl)glycerol 3-phosphate + 5-amino-1-(5-phospho-beta-D-ribosyl)imidazole-4-carboxamide + L-glutamate + H(+) [RHEA:24793]
  Location: Cytoplasm
  Function: IGPS catalyzes the conversion of PRFAR and glutamine to IGP, AICAR and glutamate. The HisF subunit catalyzes the cyclization activity that produces IGP and AICAR from PRFAR using the ammonia provided by the HisH subunit.
  Evidence for the pathway: by sequence model
Step 6 of 9: Imidazoleglycerol-phosphate dehydratase, gene hisB (Acry_1413), UniProt A5FYE1, EC 4.2.1.19
  D-erythro-1-(imidazol-4-yl)glycerol 3-phosphate = 3-(imidazol-4-yl)-2-oxopropyl phosphate + H2O [RHEA:11040]
  Location: Cytoplasm
  Evidence for the pathway: by sequence model
Step 7 of 9: Histidinol-phosphate aminotransferase, gene hisC (Acry_0439), UniProt A5FVN2, EC 2.6.1.9
  L-histidinol phosphate + 2-oxoglutarate = 3-(imidazol-4-yl)-2-oxopropyl phosphate + L-glutamate [RHEA:23744]
  Cofactors: pyridoxal 5'-phosphate
  Evidence for the pathway: by sequence model
